Transcriptional and post-transcriptional regulation of interleukein-6 (IL-6) mRNA
The Two-Faced Cytokine IL-6 in Host Defense and Diseases. Masashi Narazaki, et al. Int J Mol Sci. 2018 Nov;19(11):3528. PMC6274717, F1

Transcriptional and post-transcriptional regulation of interleukein-6 (IL-6) mRNA. Bacterial and fungal components and the molecules derived from tissue injury activate cell surface or intracellular Toll-like receptors (TLRs). Nuclear factor-kappa B (NF-κB) is a main transcriptional factor to induce transcription of IL-6 mRNA. AT-rich interactive domain-containing protein 5a (Arid5a) translocates into the nucleus via an importin-α/β1 pathway and binds to the 3′UTR of IL-6 mRNA. Then, Arid5a exports IL-6 mRNA to the cytoplasm via the chromosomal region maintenance 1 (CRM1) pathway by binding to up-frameshift protein 1 (UPF1) and protects IL-6 mRNA from degradation by Regulatory RNase-1 (Regnase-1). Regnase-1 degrades transcriptionally active IL-6 mRNA by binding to the IL-6 3′UTR in the cytoplasm, endoplasmic reticulum and ribosomes. Another RNA-binding protein Roquin recognizes mRNAs overlapping with Regnase-1. However, Roquin degrades inactive mRNA by recruiting deadenylase in stress granules and processing bodies. The balance between the degradation of IL-6 mRNA by Regnase-1 and the protection of IL-6 mRNA by Arid5a controls the quantity of IL-6 production.
